Category: Intermediate filament
Organism: Homo sapiens
Source: UniProt keyword, keyword

Members (76):
1. BFSP1, BFSP2, DES, DST, GFAP, IFFO1, IFFO2, INA, KRT1, KRT10, KRT12, KRT13, KRT14, KRT15, KRT16, KRT17, KRT18, KRT19, KRT2, KRT20, KRT222, KRT23, KRT24, KRT25, KRT26, KRT27, KRT28, KRT3, KRT31, KRT32, KRT33A, KRT33B, KRT34, KRT35, KRT36, KRT37, KRT38, KRT39, KRT4, KRT40, KRT5, KRT6A, KRT6B, KRT6C, KRT7, KRT71, KRT72, KRT73, KRT74, KRT75
2. KRT76, KRT77, KRT78, KRT79, KRT8, KRT80, KRT81, KRT82, KRT83, KRT84, KRT85, KRT86, KRT87P, KRT9, LMNA, LMNB1, LMNB2, LMNTD1, NEFH, NEFL, NEFM, NES, PRPH, SYNC, SYNM, VIM